Organism: Mus musculus
Source: CORUM
Purification: coimmunoprecipitation
Reference: PMID 9214632

Subunits (5):
- Gata1 (GATA binding protein 1): Erythroid transcription factor
- Ldb1 (LIM domain binding 1): LIM domain-binding protein 1
- Lmo2 (LIM domain only 2): Rhombotin-2
- Tal1 (T cell acute lymphocytic leukemia 1): T-cell acute lymphocytic leukemia protein 1 homolog
- Tcf3 (transcription factor 3): Transcription factor E2-alpha

Complex: Ldb1-Lmo2-Gata-1-Tal1-E47 complex
In erythroid cells Lmo2 forms a novel DNA-binding complex, with GATA-1, TAL1 and E2A, and the recently identified LIM-binding protein Ldb1/NLI. This oligomeric complex binds to a unique, bipartite DNA motif comprising an E-box, CAGGTG, followed approximately 9 bp downstream by a GATA site. The protein complex may play a role in haematopoiesis.
Functions: regulation of RNA biosynthetic process; regulation of transcription, DNA-templated; DNA binding; nucleus; hemopoiesis
